MNXR103752: RE2877

Reaction: 17-hydroperoxy-H4-neuroprostane = 17-hydroxy-D4-neuroprostane + H2O
Not balanced or not checked.
Compounds:
- 17-hydroperoxy-H4-neuroprostane (MNXM163648; biggM:CE6450), C22H31O6, charge -1, SMILES CC/C=C\CC(/C=C/[C@H]1C2CC(OO2)[C@@H]1CC=CC/C=C\CCC(=O)[O-])OO
- 17-hydroxy-D4-neuroprostane (MNXM165543; biggM:CE6465), C22H31O5, charge -1, SMILES CC/C=C\CC(O)/C=C/[C@H]1C(=O)CC(O)[C@H]1C/C=C\C/C=C\CCC(=O)[O-]
- H2O (WATER; mnx:WATER), H2O, charge 0, SMILES [H]O[H]

The same reaction in each source database:
- BiGG RE2877C (RE2877): H2O H2O + 17-hydroxy-D4-neuroprostane = 2 H+ + 17-hydroperoxy-H4-neuroprostane
